MNXR169446: reaction in the MetaNetX namespace

Reaction: ethanol (MNXM1108092) + a fatty acid (MNXM1371144) = a fatty acid ethyl ester (MNXM97687) + H2O (WATER)
Not balanced or not checked.
Compounds:
- ethanol (MNXM1108092; chebi:16236), C2H6O, charge 0, SMILES CCO
- a fatty acid (MNXM1371144; chebi:28868), CO2*, charge -1, SMILES [*]C(=O)[O-]
- a fatty acid ethyl ester (MNXM97687; chebi:78206), C3H5O2*, charge 0, SMILES [*]C(=O)OCC
- H2O (WATER; mnx:WATER), H2O, charge 0, SMILES [H]O[H]

The same reaction in each source database:
- Rhea 50148: a fatty acid ethyl ester + H2O = ethanol + a fatty acid + H(+)
